Inositol 1,4,5-trisphosphate receptor type 3 (gene ITPR3, UniProt Q8WN95, BMDBP01338)

Organism: Bos taurus
Type: enzyme
General function: Involved in calcium ion binding
Specific function: Receptor for inositol 1,4,5-trisphosphate, a second messenger that mediates the release of intracellular calcium.

Associated metabolites:
Calcium; Inositol 1,4,5-trisphosphate